Organism: Homo sapiens

Receptors in cell-cell communication lists:
1. NR1H4 (Bile acid receptor): listed by CellChatDB v2; 27HC signalling; non-protein signaling

Ligand: 22HC (made or released through CYP11A1)